Compound: 4-Chloronitrobenzene
KEGG compound C14456
Also called: 1-Chloro-4-nitrobenzene

## Properties
* Formula: C6H4ClNO2
* Exact mass: 156.9931
* Mol weight: 157.55

## Cross-references
* CAS: 100-00-5
* PubChem: 17395456
* ChEBI: 34399
* J-GLOBAL: J3.586F
